Reaction: 2-methylbutyl acetate (MNXM35277) [side 1] = 2-methylbutyl acetate (MNXM35277) [side 2]
Mass and charge balanced. Transport between compartments.
Compounds:
- 2-methylbutyl acetate (MNXM35277; chebi:50585), C7H14O2, charge 0, SMILES CCC(C)COC(C)=O

The same reaction in each source database:
- BiGG: 2 methylbutyl acetate C7H14O2 [extracellular] = 2 methylbutyl acetate C7H14O2 [cytosol]
- BiGG: 2 methylbutyl acetate C7H14O2 [model boundary] = 2 methylbutyl acetate C7H14O2 [extracellular]
- ModelSEED: 2-methylbutyl acetate [inside] = 2-methylbutyl acetate [outside]

Names: 2 methylbutyl transport extracellular; 2 methylbutyl acetate exchange; 2-methylbutyl transport (extracellular); 2-methylbutyl transport; 2MBACt

Source identifiers: BiGG 2MBACt, BiGG EX_2mbac_e, ModelSEED rxn13188
MetaNetX MNXR94808
